Text mining of the figure suggests these Homo sapiens genes: DECR1, CYBA, CYBB, DUOX1, DUOX2, NCF1, NCF2, NCF4, NOX1, NOX3, NOX4, NOX5, RAC1, MAPK1, MAPK3, MAPK11, MAPK12, MAPK13, MAPK14, MAPK8, MAPK9, MAPK10, CEBPZ, SOD1, SOD2, SOD3, CAT, CRAT, GLYAT, GPX1, GPX2, GPX3, GPX4, GPX5, GPX6, GPX7, GPX8, APEX1

Caption: Response strategies of plants to cold stress. When cold stress occurs, plant cells can sense and transduce cold signals, COLD1 senses low temperature and triggers Ca2+ channels (ANNEXIN1 and CNGCs) to transport Ca2+ into the cytoplasm. Further, Ca2+ signaling pathway activates the ICE1-CBF-COR cascade (through the Ca2+-binding proteins and kinases, MAPK cascade pathway) and ROS homeostasis (through the NADPH oxidase pathway). In this process, ICE1-CBF-COR cascade and ROS homeostasis are involved in CBF-dependent ways to respond to cold stress. In addition, plant hormone signaling pathways also regulate plant cold tolerance through CBF-dependence and ROS homeostasis, indicating a cross interconnections between these pathways
Paper: Understanding cold stress response mechanisms in plants: an overview. Zhenfeng Qian, et al. Front Plant Sci. 2024;15(NA). PMC11576170, F1
Pathway figure: Response strategies of plants to cold stress
